Organism: Homo sapiens
Location: Nucleus; Isoform 2:Cytoplasm
General function: Involved in iron ion binding
Specific function: Involved in the assembly or repair of the [Fe-S] clusters present in iron-sulfur proteins. Binds iron
Domains: NifU_N (PF01592)

## Associated metabolites
Fe2+

## Gene Ontology
Function: iron ion binding; iron-sulfur cluster binding; metal cluster binding; protein binding; transition metal ion binding; ion binding; binding; metal ion binding; cation binding
Process: metallo-sulfur cluster assembly; cofactor biosynthetic process; iron-sulfur cluster assembly; cellular biosynthetic process; biosynthetic process; metabolic process

## References
PMID 15489334, PMID 18669648, PMID 19690332, PMID 19413330, PMID 11060020, PMID 8875867, PMID 18304497

Protein: Iron-sulfur cluster assembly enzyme ISCU, mitochondrial (gene ISCU, UniProt Q9H1K1, HMDBP08677, locus 12q24.1); also called NifU-like N-terminal domain-containing protein, NifU-like protein